DLAT: pathway-derived functional interactions
Reactome functional interaction network. Organism: Homo sapiens.

- DLAT inhibits (-) and is acted on by [catalysis, inhibition, same complex] DLD, PDHA1, PDHA2, PDHB, PDHX.
- DLAT is acted on by [catalysis] LIPT1, PDK1, PDK3, PDK4, PDP1, PDP2, PDPR, SIRT4.
- DLAT is functionally linked, without direction, to [catalysis, inhibition] PDK2.
- DLAT is functionally linked, without direction, to [shared input] GCSH.